Organism: Candida glabrata (strain ATCC 2001 / BCRC 20586 / JCM 3761 / NBRC 0622 / NRRL Y-65 / CBS 138) (Yeast) (Nakaseomyces glabratus)

Member: Deoxyhypusine synthase, gene DYS1 (CAGL0H07249g), UniProt Q6FRN2, EC 2.5.1.46
  [eIF5A protein]-L-lysine + spermidine = [eIF5A protein]-deoxyhypusine + propane-1,3-diamine [RHEA:33299]
  Cofactors: NAD(+)
Member: Deoxyhypusine hydroxylase, gene LIA1 (CAGL0F00407g), UniProt Q6FUV3, EC 1.14.99.29
  [eIF5A protein]-deoxyhypusine + AH2 + O2 = [eIF5A protein]-hypusine + A + H2O [RHEA:14101]
  Cofactors: Fe(2+)
  Location: Cytoplasm. Nucleus
  Evidence for the pathway: by sequence model

Pathway: eIF5A hypusination (protein modification) in Candida glabrata (strain ATCC 2001 / BCRC 20586 / JCM 3761 / NBRC 0622 / NRRL Y-65 / CBS 138) (Yeast) (Nakaseomyces glabratus).
